CLPS (colipase, pancreatic)
Signalling relations curated in SPIKE. Organism: Homo sapiens.

- Interacts with: PNLIP (IP) [PMID 1522902, 16189514]